# Atg7, Autophagy-specific gene 7 (Drosophila melanogaster)

Lipid-related gene in the LIPID MAPS Proteome Database (LMP008832). Gene ID 37141. UniProt Q7JY94, A1ZBA9.

Synonyms: atg-7; atg7; CG5489; Dmel\CG5489
Map Location: 55E2-55E2
GO function: Atg12 activating enzyme activity (IBA); Atg8 activating enzyme (IDA)
GO process: cellular response to nitrogen starvation (IBA); cellular response to starvation (IMP); C-terminal protein lipidation (IBA); determination of adult lifespan (IMP); larval midgut cell programmed cell death (IMP); late nucleophagy (IBA); macroautophagy (IMP); mitochondrion degradation (IBA); oogenesis (IMP); piecemeal microautophagy of nucleus (IBA); positive regulation of macroautophagy (IMP); protein catabolic process (IBA); protein lipidation (IMP); protein modification by small protein conjugation (IDA); regulation of autophagy (IMP); regulation of defense response to virus (IMP)
GO component: cytosol (IBA); pre-autophagosomal structure (IBA)
Domains: Molybdenum cofactor biosynthesis, MoeB; NAD(P)-binding domain; UBA/THIF-type NAD/FAD binding fold; Ubiquitin-like modifier-activating enzyme Atg7